Reaction: D-xylulose (MNXM1371292) = aldehydo-D-xylose (MNXM734573)
Mass and charge balanced.
Compounds:
- D-xylulose (MNXM1371292; chebi:17140), C5H10O5, charge 0, SMILES O=C(CO)[C@@H](O)[C@H](O)CO
- aldehydo-D-xylose (MNXM734573; chebi:15936), C5H10O5, charge 0, SMILES O=C[C@H](O)[C@@H](O)[C@H](O)CO

The same reaction in each source database:
- SABIO-RK: D-Xylose = D-Xylulose
- VMH: aldehydo-D-xylose => D-xylulose

Names: xylose isomerase
EC numbers: 5.3.1.5 (xylose isomerase)
Source identifiers: SABIO-RK 1617, VMH XYLI1
MetaNetX MNXR197325
